Unassigned in Escherichia coli O26:H11 str. 11368
Subsystem of iECO26_1355, a genome-scale metabolic model of Escherichia coli O26:H11 str. 11368. It holds 27 reactions and 34 genes.

- Trans-Aconitate <=> Cis-Aconitate in the cytosol. Aconitate isomerase (spontaneous) (EC 5.3.3.7), spontaneous (no gene).
- Trans-Aconitate + S-Adenosyl-L-methionine => E-3-carboxy-2-pentenedioate 6-methyl ester + S-Adenosyl-L-homocysteine in the cytosol. Trans-aconitate methyltransferase (EC 2.1.1.144), encoded by tam.
- Applipoprotein + Phosphatidylethanolamine (dihexadecanoyl, n-C16:0) => 2-Acyl-sn-glycero-3-phosphoethanolamine (n-C16:0) + Lipoprotein in the periplasm. Apolipoprotein N-acyltransferase (phosphatidylethanolamine, periplasm), encoded by lnt and lpp.
- Applipoprotein + Phosphatidylglycerol (dihexadecanoyl, n-C16:0) => 2-Acyl-sn-glycero-3-phosphoglycerol (n-C16:0) + Lipoprotein in the periplasm. Apolipoprotein N-acyltransferase (phosphatidylglycerol, periplasm), encoded by lnt and lpp.
- Choline + Nicotinamide adenine dinucleotide => Betaine aldehyde + H+ + Nicotinamide adenine dinucleotide - reduced in the cytosol. Choline dehydrogenase (EC 1.1.1.1), encoded by betA.
- Betaine aldehyde + H2O + Nicotinamide adenine dinucleotide => Glycine betaine + 2 H+ + Nicotinamide adenine dinucleotide - reduced in the cytosol. Betaine-aldehyde dehydrogenase (EC 1.2.1.8), encoded by betB.
- Betaine aldehyde + H2O + Nicotinamide adenine dinucleotide phosphate => Glycine betaine + 2 H+ + Nicotinamide adenine dinucleotide phosphate - reduced in the cytosol. Betaine-aldehyde dehydrogenase (EC 1.2.1.8), encoded by betB.
- 2 Hydrogen peroxide => 2 H2O + O2 in the cytosol. Catalase (EC 1.11.1.21, 1.11.1.6), encoded by katE or katG. Closed in the default model.
- ATP + CO2 + Ammonium <=> ADP + Carbamoyl phosphate + 2 H+ in the cytosol. Carbamate kinase (EC 2.7.2.2), encoded by ybcF or yahI or yqeA.
- Periplasmic protein disulfide isomerase I (reduced) [periplasm] + Ubiquinone-8 [cytosol] => Periplasmic protein disulfide isomerase I (oxidized) [periplasm] + Ubiquinol-8 [cytosol]. DsbA protein reoxidation reaction (aerobic), encoded by dsbA and dsbB.
- Periplasmic protein disulfide isomerase I (reduced) [periplasm] + Menaquinone 8 [cytosol] => Periplasmic protein disulfide isomerase I (oxidized) [periplasm] + Menaquinol 8 [cytosol]. DsbA protein reoxidation reaction (anaerobic), encoded by dsbA and dsbB.
- Protein disulfide isomerase II (oxidized) + 2 Reduced glutathione => Protein disulfide isomerase II (reduced) + Oxidized glutathione in the periplasm. DsbC:glutathione thiotransferase, encoded by dsbC.
- Fused thiol:disulfide interchange protein (oxidized) + Reduced thioredoxin => Fused thiol:disulfide interchange protein (reduced) + Oxidized thioredoxin in the cytosol. DsbD reductase, encoded by (dipZ and trxC) or (dipZ and trxA).
- Periplasmic disulfide isomerase/thiol-disulphide oxidase (oxidized) + 2 Reduced glutathione => Periplasmic disulfide isomerase/thiol-disulphide oxidase (reduced) + Oxidized glutathione in the periplasm. DsbG:glutathione thiotransferase, encoded by dsbG.
- 2 Flavodoxin semi oxidized + Nicotinamide adenine dinucleotide phosphate - reduced => 2 Flavodoxin reduced + H+ + Nicotinamide adenine dinucleotide phosphate in the cytosol. Flavodoxin reductase (NADPH), encoded by (fldA and fpr) or (fldB and fpr).
- Hydrogen cyanide + Thiosulfate => H+ + Sulfite + Thiocyanate in the cytosol. Cyanide sulfurtransferase (EC 2.8.1.1), encoded by glpE.
- Glutaredoxin (oxidized) + 2 Reduced glutathione => Glutaredoxin (reduced) + Oxidized glutathione in the cytosol. Glutaredoxin reductase (EC 1.8.4.2), encoded by grxB or grxC or ydhD or grxA.
- 2 Reduced glutathione + Hydrogen peroxide => Oxidized glutathione + 2 H2O in the cytosol. Glutathione peridoxase (EC 1.11.1.9), encoded by btuE.
- CO2 + H2O <=> H+ + Bicarbonate in the cytosol. HCO3 equilibration reaction (EC 4.2.1.1), encoded by can or cynT.
- Oxalureate + Phosphate => Carbamoyl phosphate + Oxamate in the cytosol. Oxamate transcarbamoylase (EC 2.1.3.5), no gene assigned.
- H2O + Phosphonate => Hydrogen + Phosphate in the periplasm. Phosphonate hydrogenase (periplasm), encoded by phoA.
- ATP + H2O + Selenide => AMP + Phosphate + Selenophosphate in the cytosol. Selenophosphate synthase (EC 2.7.9.3), encoded by selD.
- Hydrogen peroxide + Reduced thioredoxin => 2 H2O + Oxidized thioredoxin in the cytosol. Hydrogen peroxide reductase (thioredoxin) (EC 1.11.1.15, 1.11.1.16), encoded by (bcp and trxA) or (bcp and trxC) or btuE.
- 2 H+ + 2 Superoxide anion => Hydrogen peroxide + O2 in the cytosol. Superoxide dismutase (EC 1.15.1.1), encoded by sodA or sodB. Closed in the default model.
- 2 H+ + 2 Superoxide anion => Hydrogen peroxide + O2 in the periplasm. Superoxide dismutase (EC 1.15.1.1), encoded by sodC. Closed in the default model.
- 2 H2O + O2 + Urate => Allantoin + CO2 + Hydrogen peroxide in the cytosol. Uricase (EC 1.7.3.3), no gene assigned.
- Flavodoxin (oxidized) - obsolete + H+ + Nicotinamide adenine dinucleotide phosphate - reduced => Flavodoxin (reduced) - obsolete + Nicotinamide adenine dinucleotide phosphate in the cytosol. Flavodoxin reductase (NADPH) (EC 1.19.1.1), encoded by (fldA and fpr) or (fldB and fpr).

Genes: tam, lnt, lpp, betB, betA, katE, katG, ybcF, yahI, yqeA, dsbA, dsbB, dsbC, dipZ, trxC, trxA, dsbG, fldA, fpr, fldB, glpE, grxB, grxC, ydhD, grxA, btuE, can, cynT, phoA, selD, bcp, sodA, sodB, sodC